farnesylthiosalicylic acid
Felis catus, Comparative Toxicogenomics Database, MeSH C093323

Farnesylthiosalicylic acid results in decreased activity of protein:
- HRAS (PMID 15328380)

Interactions in context:
- farnesylthiosalicylic acid inhibits the reaction [Hydrogen Peroxide results in increased activity of MAPK1 protein] (PMID 15328380)
- farnesylthiosalicylic acid inhibits the reaction [Hydrogen Peroxide results in increased activity of MAPK3 protein] (PMID 15328380)
